Organism: Xanthomonas campestris pv. campestris (strain 8004)

Sub-pathway: L-histidine from 5-phospho-alpha-D-ribose 1-diphosphate
Step 1 of 9: ATP phosphoribosyltransferase, gene hisG (XC_2381), UniProt Q4UU39, EC 2.4.2.17
  1-(5-phospho-beta-D-ribosyl)-ATP + diphosphate = 5-phospho-alpha-D-ribose 1-diphosphate + ATP [RHEA:18473]
  Cofactors: Mg(2+)
  Regulation: Feedback inhibited by histidine.
  Location: Cytoplasm
  Evidence for the pathway: by sequence model
Step 4 of 9: 1-(5-phosphoribosyl)-5-[(5-phosphoribosylamino)methylideneamino] imidazole-4-carboxamide isomerase, gene hisA (XC_2376), UniProt Q4UU44, EC 5.3.1.16
  1-(5-phospho-beta-D-ribosyl)-5-[(5-phospho-beta-D-ribosylamino)methylideneamino]imidazole-4-carboxamide = 5-[(5-phospho-1-deoxy-D-ribulos-1-ylimino)methylamino]-1-(5-phospho-beta-D-ribosyl)imidazole-4-carboxamide [RHEA:15469]
  Location: Cytoplasm
  Evidence for the pathway: by sequence model
Step 5 of 9: Imidazole glycerol phosphate synthase subunit HisF, gene hisF (XC_2375), UniProt Q4UU45, EC 4.3.2.10
  5-[(5-phospho-1-deoxy-D-ribulos-1-ylimino)methylamino]-1-(5-phospho-beta-D-ribosyl)imidazole-4-carboxamide + L-glutamine = D-erythro-1-(imidazol-4-yl)glycerol 3-phosphate + 5-amino-1-(5-phospho-beta-D-ribosyl)imidazole-4-carboxamide + L-glutamate + H(+) [RHEA:24793]
  Location: Cytoplasm
  Function: IGPS catalyzes the conversion of PRFAR and glutamine to IGP, AICAR and glutamate. The HisF subunit catalyzes the cyclization activity that produces IGP and AICAR from PRFAR using the ammonia provided by the HisH subunit.
  Evidence for the pathway: by sequence model
Step 5 of 9: Imidazole glycerol phosphate synthase subunit HisH, gene hisH (XC_2377), UniProt Q4UU43, EC 4.3.2.10, 3.5.1.2
  5-[(5-phospho-1-deoxy-D-ribulos-1-ylimino)methylamino]-1-(5-phospho-beta-D-ribosyl)imidazole-4-carboxamide + L-glutamine = D-erythro-1-(imidazol-4-yl)glycerol 3-phosphate + 5-amino-1-(5-phospho-beta-D-ribosyl)imidazole-4-carboxamide + L-glutamate + H(+) [RHEA:24793]
  L-glutamine + H2O = L-glutamate + NH4(+) [RHEA:15889]
  Location: Cytoplasm
  Function: IGPS catalyzes the conversion of PRFAR and glutamine to IGP, AICAR and glutamate. The HisH subunit catalyzes the hydrolysis of glutamine to glutamate and ammonia as part of the synthesis of IGP and AICAR. The resulting ammonia molecule is channeled to the active site of HisF.
  Evidence for the pathway: by sequence model
Step 6 of 9: Histidine biosynthesis bifunctional protein HisB, gene hisB (XC_2378), UniProt Q4UU42, EC 3.1.3.15, 4.2.1.19
  D-erythro-1-(imidazol-4-yl)glycerol 3-phosphate = 3-(imidazol-4-yl)-2-oxopropyl phosphate + H2O [RHEA:11040]
  L-histidinol phosphate + H2O = L-histidinol + phosphate [RHEA:14465]
  Cofactors: Mg(2+)
  Location: Cytoplasm
  Evidence for the pathway: by sequence model
Step 7 of 9: Histidinol-phosphate aminotransferase, gene hisC (XC_2379), UniProt Q4UU41, EC 2.6.1.9
  L-histidinol phosphate + 2-oxoglutarate = 3-(imidazol-4-yl)-2-oxopropyl phosphate + L-glutamate [RHEA:23744]
  Cofactors: pyridoxal 5'-phosphate
  Evidence for the pathway: by sequence model
Step 8 of 9: Histidine biosynthesis bifunctional protein HisB, gene hisB (XC_2378), UniProt Q4UU42, EC 3.1.3.15, 4.2.1.19
  D-erythro-1-(imidazol-4-yl)glycerol 3-phosphate = 3-(imidazol-4-yl)-2-oxopropyl phosphate + H2O [RHEA:11040]
  L-histidinol phosphate + H2O = L-histidinol + phosphate [RHEA:14465]
  Cofactors: Mg(2+)
  Location: Cytoplasm
  Evidence for the pathway: by sequence model
Step 9 of 9: Histidinol dehydrogenase, gene hisD (XC_2380), UniProt Q4UU40, EC 1.1.1.23
  L-histidinol + 2 NAD(+) + H2O = L-histidine + 2 NADH + 3 H(+) [RHEA:20641]
  Cofactors: Zn(2+)
  Function: Catalyzes the sequential NAD-dependent oxidations of L-histidinol to L-histidinaldehyde and then to L-histidine.
  Evidence for the pathway: by sequence model

Pathway: L-histidine biosynthesis (amino-acid biosynthesis) in Xanthomonas campestris pv. campestris (strain 8004).
